Pathway: Degradation of flavonoids
KEGG reference pathway map00946
Class: Metabolism > Biosynthesis of other secondary metabolites

Flavonoids are polyphenolic compounds with the C6-C3-C6 skeleton structure. Natural flavonoids, including their O-glycoside and C-glycoside forms, are synthesized as plant secondary metabolites and thus ubiquitously found in foods of plant origin. Because of the potential health benefits of dietary flavonoids, there has been much interest in characterizing the involvement of gut microbiome and identifying key metabolites and their interactions. For example, equol metabolized from soy products is known to have estrogenic activity.

Flavone degradation, luteolin/apigenin => DHCA/phloretate (module M00967)
Step 1: Reaction R13069: Luteolin <=> Eriodictyol. Catalysed by flavone/flavonol reductase (flr, K26176).
Step 2: Eriodictyol => 3-Hydroxyphloretin. Reaction R13072: Eriodictyol + NADH + H+ <=> 3-Hydroxyphloretin + NAD+. Catalysed by flavanone/flavanol-cleaving reductase (fcr, K26178).
Step 3: 3-Hydroxyphloretin => 3,4-Dihydroxyphenylpropanoate + Phloroglucinol. Reaction R13082: 3-Hydroxyphloretin + H2O <=> 3,4-Dihydroxyphenylpropanoate + Phloroglucinol [EC 3.7.1.4]. Catalysed by phloretin hydrolase (phy, K22906).
Step 4: New starting compound: Reaction R13066: Apigenin <=> Naringenin. Catalysed by flavone/flavonol reductase (flr, K26176).
Step 5: Naringenin => Phloretin. Reaction R13073: Naringenin + NADH + H+ <=> Phloretin + NAD+. Catalysed by flavanone/flavanol-cleaving reductase (fcr, K26178).
Step 6: Phloretin => Phloretate + Phloroglucinol. Reaction R02901: Phloretin + H2O <=> Phloretate + Phloroglucinol [EC 3.7.1.4]. Catalysed by phloretin hydrolase (phy, K22906).

Equol biosynthesis, daidzein => equol (module M00966)
Step 1: Daidzein => (R)-Dihydrodaidzein. Reaction R13054: Daidzein + NADPH + H+ <=> (R)-Dihydrodaidzein + NADP+ [EC 1.3.1.-]. Catalysed by daidzein reductase (dznr, K26069).
Step 2: Reaction R13055: (R)-Dihydrodaidzein <=> (S)-Dihydrodaidzein [EC 5.1.-.-]. Catalysed by dihydrodaizein racemase (ddrc, K26175).
Step 3: (S)-Dihydrodaidzein => (3S,4R)-Tetrahydrodaidzein. Reaction R13056: (S)-Dihydrodaidzein + NADPH + H+ <=> (3S,4R)-Tetrahydrodaidzein + NADP+ [EC 1.1.1.-]. Catalysed by dihydrodaidzein reductase (dhdr, K26070).
Step 4: Reaction R13057: (3S,4R)-Tetrahydrodaidzein <=> Equol. Catalysed by tetrahydrodaidzein reductase (thdr, K26071).

Further reactions
  Reaction R13074: Naringenin <=> 5,7,8-Trihydroxy-2-(4-hydroxyphenyl)-2,3-dihydro-4H-chromen-4-one. Catalysed by naringenin degradation protein FdeD (fdeD, K26179); naringenin degradation protein FdeE (fdeE, K26180).
  Reaction R13075: 5,7,8-Trihydroxy-2-(4-hydroxyphenyl)-2,3-dihydro-4H-chromen-4-one <=> (2E,4E)-2,4-Dihydroxy-4-[6-(4-hydroxyphenyl)-2,4-dioxodihydro-2H-pyran-3(4H)-ylidene]but-2-enoate. Catalysed by naringenin degradation protein FdeC (fdeC, K26181); naringenin degradation protein FdeH (fdeH, K26182).
  (2E,4E)-2,4-Dihydroxy-4-[6-(4-hydroxyphenyl)-2,4-dioxodihydro-2H-pyran-3(4H)-ylidene]but-2-enoate => Oxaloacetate + 5-(4-Hydroxyphenyl)-3-oxovalero-delta-lactone. Reaction R13076: (2E,4E)-2,4-Dihydroxy-4-[6-(4-hydroxyphenyl)-2,4-dioxodihydro-2H-pyran-3(4H)-ylidene]but-2-enoate + H2O <=> 5-(4-Hydroxyphenyl)-3-oxovalero-delta-lactone + Oxaloacetate. Catalysed by naringenin degradation protein FdeJ (fdeJ, K26183).
  5-(4-Hydroxyphenyl)-3-oxovalero-delta-lactone => 5-Hydroxy-5-(4-hydroxyphenyl)-3-oxopentanoate. Reaction R13077: 5-(4-Hydroxyphenyl)-3-oxovalero-delta-lactone + H2O <=> 5-Hydroxy-5-(4-hydroxyphenyl)-3-oxopentanoate. Catalysed by naringenin degradation protein FdeB (fdeB, K26184).
  5-Hydroxy-5-(4-hydroxyphenyl)-3-oxopentanoate => 4-Hydroxy-4-(4-hydroxyphenyl)-butan-2-one. Reaction R13078: 5-Hydroxy-5-(4-hydroxyphenyl)-3-oxopentanoate <=> 4-Hydroxy-4-(4-hydroxyphenyl)-butan-2-one + CO2. Catalysed by naringenin degradation protein FdeI (fdeI, K26185).
  4-Hydroxy-4-(4-hydroxyphenyl)-butan-2-one => 4-Hydroxycinnamoylmethane. Reaction R13079: 4-Hydroxy-4-(4-hydroxyphenyl)-butan-2-one <=> 4-Hydroxycinnamoylmethane + H2O. Catalysed by naringenin degradation protein FdeI (fdeI, K26185).
  Reaction R13060: (R)-Dihydrodaidzein <=> O-Desmethylangolensin.
  Daidzin => Daidzein. Reaction R13051: Daidzin + H2O <=> Daidzein + beta-D-Glucose [EC 3.2.1.21]. Catalysed by beta-glucosidase (bglX, K05349); beta-glucosidase (bglB, K05350). Genes: human GBA3; Arabidopsis AT3G47000, AT3G47010, AT3G47040, AT5G04885, AT5G20940, AT5G20950, BGLU45, BGLU46, BGLU43, BGLU44, BGLU47; E. coli bglX.
  Genistin => Genistein. Reaction R13052: Genistin + H2O <=> Genistein + beta-D-Glucose [EC 3.2.1.21]. Catalysed by beta-glucosidase (bglX, K05349); beta-glucosidase (bglB, K05350). Genes: human GBA3; Arabidopsis AT3G47000, AT3G47010, AT3G47040, AT5G04885, AT5G20940, AT5G20950, BGLU45, BGLU46, BGLU43, BGLU44, BGLU47; E. coli bglX.
  Reaction R13061: Genistein <=> Dihydrogenistein.
  Reaction R13062: Dihydrogenistein <=> 6'-Hydroxy-O-desmethylangolensin.
  Puerarin => Daidzein. Reaction R13053: Puerarin <=> Daidzein + 1,5-Anhydro-D-erythro-hex-1-en-3-ulose. Catalysed by puerarin oxidase (dgpA, K26172); deglycosylation enzyme subunit DgpB (dgpB, K26173); deglycosylation enzyme subunit DgpC (dgpC, K26174).
  Rutin => Isoquercitrin. Reaction R13063: Rutin + H2O <=> Isoquercitrin + beta-L-Rhamnose [EC 3.2.1.40]. Catalysed by alpha-L-rhamnosidase (ramA, K05989).
  Isoquercitrin => Quercetin. Reaction R13065: Isoquercitrin + H2O <=> Quercetin + beta-D-Glucose [EC 3.2.1.21]. Catalysed by beta-glucosidase (bglX, K05349); beta-glucosidase (bglB, K05350). Genes: human GBA3; Arabidopsis AT3G47000, AT3G47010, AT3G47040, AT5G04885, AT5G20940, AT5G20950, BGLU45, BGLU46, BGLU43, BGLU44, BGLU47; E. coli bglX.
  Reaction R13067: Quercetin <=> Taxifolin. Catalysed by flavone/flavonol reductase (flr, K26176).
  Reaction R13083: Taxifolin <=> Alphitonin. Catalysed by chalcone isomerase (chi, K26177).
  Alphitonin => Phloroglucinol + 3,4-Dihydroxyphenylacetate. Reaction R13085: Alphitonin + 2 H2O <=> 3,4-Dihydroxyphenylacetate + Phloroglucinol + CO2 + 2 H+.
  Naringin => Naringenin 7-O-beta-D-glucoside. Reaction R13064: Naringin + H2O <=> Naringenin 7-O-beta-D-glucoside + beta-L-Rhamnose [EC 3.2.1.40]. Catalysed by alpha-L-rhamnosidase (ramA, K05989).
  Naringenin 7-O-beta-D-glucoside => Naringenin. Reaction R13081: Naringenin 7-O-beta-D-glucoside + H2O <=> Naringenin + beta-D-Glucose [EC 3.2.1.21]. Catalysed by beta-glucosidase (bglX, K05349); beta-glucosidase (bglB, K05350). Genes: human GBA3; Arabidopsis AT3G47000, AT3G47010, AT3G47040, AT5G04885, AT5G20940, AT5G20950, BGLU45, BGLU46, BGLU43, BGLU44, BGLU47; E. coli bglX.
  Reaction R13068: Kaempferol <=> Dihydrokaempferol. Catalysed by flavone/flavonol reductase (flr, K26176).
  Reaction R13084: Dihydrokaempferol <=> Maesopsin. Catalysed by chalcone isomerase (chi, K26177).
  Reaction R13086: Maesopsin <=> 4-Hydroxyphenylacetate + Phloroglucinol.
  Reaction R13681: Genistein + ATP + H2O <=> Genistein 7-O-phosphate + AMP + Orthophosphate [EC 2.7.9.7]. Catalysed by phenolic phosphate synthase (fpsC, K29106).
  Reaction R13682: Genistein + ATP + H2O <=> Genistein 4'-O-phosphate + AMP + Orthophosphate [EC 2.7.9.7]. Catalysed by phenolic phosphate synthase (fpsC, K29106).

Other compounds on the map
  Genistein 7-O-phosphate (C23157)
  Genistein 4'-O-phosphate (C23158)

Modules
  Flavone degradation, luteolin/apigenin => DHCA/phloretate (M00967)
  Equol biosynthesis, daidzein => equol (M00966)

Related pathways
  Citrate cycle (TCA cycle) (map00020)
  Flavonoid biosynthesis (map00941)
  Isoflavonoid biosynthesis (map00943)
  Flavone and flavonol biosynthesis (map00944)

References
  Goris T et al. Flavonoid-Modifying Capabilities of the Human Gut Microbiome-An In Silico Study. Nutrients 13:2688 (2021) doi:10.3390/nu13082688
  Shimada Y et al. Identification of a novel dihydrodaidzein racemase essential for biosynthesis of equol from daidzein in Lactococcus sp. strain 20-92. Appl Environ Microbiol 78:4902-7 (2012) doi:10.1128/AEM.00410-12
  Maria Marin A et al. Genetic and functional characterization of a novel meta-pathway for degradation of naringenin in Herbaspirillum seropedicae SmR1. Environ Microbiol 18:4653-4661 (2016) doi:10.1111/1462-2920.13313
  Mayo B et al. Equol: A Bacterial Metabolite from The Daidzein Isoflavone and Its Presumed Beneficial Health Effects. Nutrients 11:E2231 (2019) doi:10.3390/nu11092231
  PubMed ids linked to this entry: 22582059, 27059806, 31527435, 34444848
